Reaction: Na(+) [side 1] + (9E)-octadec-9-enoylcarnitine [side 1] = Na(+) [side 2] + (9E)-octadec-9-enoylcarnitine [side 2]
Mass and charge balanced. Transport between compartments.

The same reaction in each source database:
- BiGG: Sodium [extracellular] + Elaidic carnitine [extracellular] = Sodium [cytosol] + Elaidic carnitine [cytosol]
- VMH: Sodium [cytosol] + Elaidic carnitine [cytosol] => Sodium [extracellular] + Elaidic carnitine [extracellular]

Names: Transport of Elaidic Carnitine, Sodium Symport

Source identifiers: BiGG ELAIDCRNte, VMH ELAIDCRNte
MetaNetX MNXR156167
